Regulon: SdhR regulon
Species: Leptothrix cholodnii SP-6
Database: RegPrecise 3
Biological process: Tricarboxylic acid cycle
Regulator family: GntR/Others
Regulator locus tag: Lcho_2707
Regulog: SdhR - Comamonadaceae
Regulator type: Transcription factor
Size: 11 genes in 4 operons
Method: comparative genomics reconstruction; positions are relative to the first gene's start codon

Regulated operons:
- acnB. Site: TGGCAAGTCTTATATAAGACATAAAA at -114 (score 6.1). Genes: acnB (Lcho_2711): Aconitate hydratase (EC 4.2.1.3).
- mdh-Lcho_2709. Site: ACAGATGTCTTATATAAGACATAAGA at -175 (score 7.5). Genes: mdh (Lcho_2708): Malate dehydrogenase (EC 1.1.1.37); Lcho_2709: Citrate lyase beta chain (EC 4.1.3.6).
- aceA. Site: ATTTATATCTTATATAAGACATAAGT at -102 (score 7.1). Genes: aceA (Lcho_1744): Isocitrate lyase (EC 4.1.3.1).
- sdhR-sdhC-sdhD-sdhA-sdhB-COG2938-gltA. Site: TCTTATGTCTTATATAAGACATCTGT at -73 (score 7.5). Genes: sdhR (Lcho_2707): Transcriptional regulator of TCA cycle, GntR family; sdhC (Lcho_2706): Succinate dehydrogenase cytochrome b-556 subunit; sdhD (Lcho_2705): Succinate dehydrogenase hydrophobic membrane anchor protein; sdhA (Lcho_2704): Succinate dehydrogenase flavoprotein subunit (EC 1.3.99.1); sdhB (Lcho_2703): Succinate dehydrogenase iron-sulfur protein (EC 1.3.99.1); COG2938 (Lcho_2702): succinate dehydrogenase iron-sulfur subunit; gltA (Lcho_2701): Citrate synthase (si) (EC 2.3.3.1).
